Type: synthetic organic

Targets:
CoV 3C-like (main) protease (inhibitor, inhibition; pIC50 7.5; sars-cov)
CoV 3C-like (main) protease (inhibitor, inhibition; pIC50 7.6; sars-cov-2)

Ligand: example 100 [WO2022043374]